Type: synthetic organic

Targets:
1. ABL proto-oncogene 1, non-receptor tyrosine kinase [ABL1] (inhibitor, inhibition; pIC50 9.3; human; PMID 23441572)
2. ABL proto-oncogene 2, non-receptor tyrosine kinase [ABL2] (inhibitor, inhibition; pIC50 8.7-9.0; human; PMID 23441572)

Ligand: compound 24 [PMID: 23441572]